Relations of Homo sapiens 3-oxo-Delta(4) steroid in HumanCyc, through Pathway Commons
Pathway Commons derived these pairs by rule from the database's reactions. Any PMIDs belong to those reactions, and may not test the pair.

3-oxo-Delta(4) steroid is produced from 3-oxo-5beta-steroid; 3-oxo-Delta(5)-steroid; acceptor.
3-oxo-Delta(4) steroid is used to produce 3-oxo-5alpha-steroid.